EC 4.2.1.1: carbonic anhydrase (BRENDA) (part 9 of 30)
Reaction: H2CO3 = CO2 + H2O

Guezel, O.; Temperini, C.; Innocenti, A.; Scozzafava, A.; Salman, A.; Supuran, C.T. Carbonic anhydrase inhibitors. Interaction of 2-(hydrazinocarbonyl)-3-phenyl-1H-indole-5-sulfonamide with 12 mammalian isoforms: kinetic and X-ray crystallographic studies (2008), Bioorg. Med. Chem. Lett., 18, 152-158.
Organisms: Homo sapiens, Mus musculus
Protein: PLD2 (O14939), CA1 (P00915), CA2 (P00918), CA3 (P07451), CA4 (P22748), CA6 (P23280), CA5A (P35218), CA7 (P43166), CA9 (Q16790), CA14 (Q9ULX7), CA5B (Q9Y2D0) [Homo sapiens]; Ca13 (Q9D6N1) [Mus musculus]
Substrates and products: CO2 + H2O -> H2CO3 [Homo sapiens, Mus musculus]
Inhibitors (-): 2-(hydrazinocarbonyl)-3-phenyl-1H-indole-5-sulfonamide (isoenzyme hCA I; isoenzyme hCA II; isoenzyme hCA III; isoenzyme hCA IV; isoenzyme hCA IX; isoenzyme hCA VA; isoenzyme hCA VB; isoenzyme hCA VI; isoenzyme hCA VII; isoenzyme hCA XII; isoenzyme hCA XIV catalytic domain) [Homo sapiens]; 2-(hydrazinocarbonyl)-3-phenyl-1H-indole-5-sulfonamide (isoenzyme mCA XIII) [Mus musculus]; brinzolamide (isoenzyme hCA I; isoenzyme hCA II; isoenzyme hCA III; isoenzyme hCA IV; isoenzyme hCA IX; isoenzyme hCA VA; isoenzyme hCA VB; isoenzyme hCA VI; isoenzyme hCA VII; isoenzyme hCA XII; isoenzyme hCA XIV catalytic domain) [Homo sapiens]; brinzolamide (isoenzyme mCA XIII) [Mus musculus]; dorzolamide (isoenzyme hCA I; isoenzyme hCA II; isoenzyme hCA III; isoenzyme hCA IV; isoenzyme hCA IX; isoenzyme hCA VA; isoenzyme hCA VB; isoenzyme hCA VI; isoenzyme hCA VII; isoenzyme hCA XII; isoenzyme hCA XIV catalytic domain) [Homo sapiens]; dorzolamide (isoenzyme mCA XIII) [Mus musculus]; ethoxzolamide (isoenzyme hCA I; isoenzyme hCA II; isoenzyme hCA III; isoenzyme hCA IV; isoenzyme hCA IX; isoenzyme hCA VA; isoenzyme hCA VB; isoenzyme hCA VI; isoenzyme hCA VII; isoenzyme hCA XII; isoenzyme hCA XIV catalytic domain) [Homo sapiens]; ethoxzolamide (isoenzyme mCA XIII) [Mus musculus]; zonisamide (isoenzyme hCA I; isoenzyme hCA II; isoenzyme hCA III; isoenzyme hCA IV; isoenzyme hCA IX; isoenzyme hCA VA; isoenzyme hCA VB; isoenzyme hCA VI; isoenzyme hCA VII; isoenzyme hCA XII; isoenzyme hCA XIV catalytic domain) [Homo sapiens]; zonisamide (isoenzyme mCA XIII) [Mus musculus]
Ki: 0.0000008 mM for ethoxzolamide (isoenzyme hCA VII) [Homo sapiens]; 0.0000028 mM for brinzolamide (isoenzyme hCA VII catalytic domain) [Homo sapiens]; 0.000003 mM for brinzolamide (isoenzyme hCA II) [Homo sapiens]; 0.000003 mM for brinzolamide (isoenzyme hCA XII catalytic domain) [Homo sapiens]; 0.0000035 mM for dorzolamide (isoenzyme hCA VII) [Homo sapiens]; 0.0000035 mM for dorzolamide (isoenzyme hCA XII) [Homo sapiens]; 0.0000051 mM for zonisamide (isoenzyme hCA IX catalytic domain) [Homo sapiens]; 0.0000072 mM for 2-(hydrazinocarbonyl)-3-phenyl-1H-indole-5-sulfonamide (isoenzyme hCA II) [Homo sapiens]; 0.0000075 mM for 2-(hydrazinocarbonyl)-3-phenyl-1H-indole-5-sulfonamide (isoenzyme hCA I) [Homo sapiens]; 0.000009 mM for dorzolamide (isoenzyme hCA II) [Homo sapiens]; 0.000009 mM for brinzolamide (isoenzyme hCA VI catalytic domain) [Homo sapiens]; 0.00001 mM for dorzolamide (isoenzyme hCA VI) [Homo sapiens]; 0.00001 mM for brinzolamide (isoenzyme mCA XIII catalytic domain) [Mus musculus]; 0.000018 mM for dorzolamide (isoenzyme mCA XIII) [Mus musculus]; 0.000019 mM for ethoxzolamide (isoenzyme hCA VB) [Homo sapiens]; 0.00002 mM for zonisamide (isoenzyme hCA VA catalytic domain) [Homo sapiens]; 0.000022 mM for ethoxzolamide (isoenzyme hCA XII) [Homo sapiens]; 0.000024 mM for brinzolamide (isoenzyme hCA XIV catalytic domain catalytic domain) [Homo sapiens]; 0.000025 mM for ethoxzolamide (isoenzyme hCA I) [Homo sapiens]; 0.000025 mM for ethoxzolamide (isoenzyme hCA VA) [Homo sapiens]; 0.000025 mM for ethoxzolamide (isoenzyme hCA XIV catalytic domain) [Homo sapiens]; 0.000027 mM for dorzolamide (isoenzyme hCA XIV catalytic domain) [Homo sapiens]; 0.00003 mM for brinzolamide (isoenzyme hCA VB catalytic domain) [Homo sapiens]; 0.000033 mM for dorzolamide (isoenzyme hCA VB) [Homo sapiens]; 0.000034 mM for ethoxzolamide (isoenzyme hCA IX) [Homo sapiens]; 0.000035 mM for zonisamide (isoenzyme hCA II) [Homo sapiens]; 0.000037 mM for brinzolamide (isoenzyme hCA IX catalytic domain) [Homo sapiens]; 0.000042 mM for dorzolamide (isoenzyme hCA VA) [Homo sapiens]; 0.000043 mM for ethoxzolamide (isoenzyme hCA VI) [Homo sapiens]; 0.000048 mM for 2-(hydrazinocarbonyl)-3-phenyl-1H-indole-5-sulfonamide (isoenzyme hCA XIV catalytic domain) [Homo sapiens]; 0.00005 mM for brinzolamide (isoenzyme hCA VA catalytic domain) [Homo sapiens]; 0.00005 mM for ethoxzolamide (isoenzyme mCA XIII) [Mus musculus]; 0.000052 mM for dorzolamide (isoenzyme hCA IX) [Homo sapiens]; 0.000056 mM for zonisamide (isoenzyme hCA I) [Homo sapiens]; 0.00008 mM for ethoxzolamide (isoenzyme hCA II) [Homo sapiens]; 0.000089 mM for zonisamide (isoenzyme hCA VI catalytic domain) [Homo sapiens]; 0.000089 mM for 2-(hydrazinocarbonyl)-3-phenyl-1H-indole-5-sulfonamide (isoenzyme hCA VII) [Homo sapiens]; 0.000093 mM for ethoxzolamide (isoenzyme hCA IV) [Homo sapiens]; 0.000102 mM for 2-(hydrazinocarbonyl)-3-phenyl-1H-indole-5-sulfonamide (isoenzyme hCA IX) [Homo sapiens]; 0.00011 mM for 2-(hydrazinocarbonyl)-3-phenyl-1H-indole-5-sulfonamide (isoenzyme hCA XII) [Homo sapiens]; 0.000117 mM for zonisamide (isoenzyme hCA VII catalytic domain) [Homo sapiens]; 0.00043 mM for zonisamide (isoenzyme mCA XIII catalytic domain) [Mus musculus]; 0.0011 mM for 2-(hydrazinocarbonyl)-3-phenyl-1H-indole-5-sulfonamide (isoenzyme hCA VA) [Homo sapiens]; 0.0011 mM for 2-(hydrazinocarbonyl)-3-phenyl-1H-indole-5-sulfonamide (isoenzyme hCA VB) [Homo sapiens]; 0.002633 mM for 2-(hydrazinocarbonyl)-3-phenyl-1H-indole-5-sulfonamide (isoenzyme mCA XIII) [Mus musculus]; 0.00265 mM for 2-(hydrazinocarbonyl)-3-phenyl-1H-indole-5-sulfonamide (isoenzyme hCA VI) [Homo sapiens]; 0.00395 mM for brinzolamide (isoenzyme hCA IV catalytic domain) [Homo sapiens]; 0.00525 mM for zonisamide (isoenzyme hCA XIV catalytic domain catalytic domain) [Homo sapiens]; 0.006033 mM for zonisamide (isoenzyme hCA VB catalytic domain) [Homo sapiens]; 0.0085 mM for dorzolamide (isoenzyme hCA IV) [Homo sapiens]; 0.00859 mM for zonisamide (isoenzyme hCA IV catalytic domain) [Homo sapiens]
Ki: 0.009 mM for 2-(hydrazinocarbonyl)-3-phenyl-1H-indole-5-sulfonamide (isoenzyme hCA IV) [Homo sapiens]; 0.011 mM for zonisamide (isoenzyme hCA XII catalytic domain) [Homo sapiens]; 0.045 mM for brinzolamide (isoenzyme hCA I) [Homo sapiens]; 0.05 mM for dorzolamide (isoenzyme hCA I) [Homo sapiens]; 0.11 mM for brinzolamide (isoenzyme hCA III) [Homo sapiens]; 0.77 mM for dorzolamide (isoenzyme hCA III) [Homo sapiens]; 1.1 mM for ethoxzolamide (isoenzyme hCA III) [Homo sapiens]; 1.4 mM for 2-(hydrazinocarbonyl)-3-phenyl-1H-indole-5-sulfonamide (isoenzyme hCA III) [Homo sapiens]; 2.2 mM for zonisamide (isoenzyme hCA III) [Homo sapiens]
Crystal structure: crystal structure of the hCA/2-(hydrazinocarbonyl)-3-phenyl-1H-indole-5-sulfonamide adduct [Homo sapiens]
Names used: hCA I [Homo sapiens]; HCA II [Homo sapiens]; hCA III [Homo sapiens]; hCA IV [Homo sapiens]; hCA IX [Homo sapiens]; hCA VA [Homo sapiens]; hCA VB [Homo sapiens]; hCA VI [Homo sapiens]; hCA VII [Homo sapiens]; hCA XII [Homo sapiens]; hCA XIV catalytic domain [Homo sapiens]; mCA XIII [Mus musculus]

Temperini, C.; Cecchi, A.; Boyle, N.A.; Scozzafava, A.; Cabeza, J.E.; Wentworth, P.; Blackburn, G.M.; Supuran, C.T. Carbonic anhydrase inhibitors. Interaction of 2-N,N-dimethylamino-1,3,4-thiadiazole-5-methanesulfonamide with 12 mammalian isoforms: Kinetic and X-ray crystallographic studies (2007), Bioorg. Med. Chem. Lett., 18, 999-1005.
Organisms: Homo sapiens, Mus musculus
Protein: CA12 (O43570), CA1 (P00915), CA2 (P00918), CA3 (P07451), CA4 (P22748), CA6 (P23280), CA5A (P35218), CA7 (P43166), CA9 (Q16790), CA14 (Q9ULX7), CA5B (Q9Y2D0) [Homo sapiens]; Ca13 (Q9D6N1) [Mus musculus]
Substrates and products: CO2 + H2O -> H2CO3 [Homo sapiens, Mus musculus]
Inhibitors (-): 2-N,N-dimethylamino-1,3,4-thiadiazole-5-methanesulfonamide (isoenzyme hCA I; isoenzyme hCA II; isoenzyme hCA III; isoenzyme hCA IV; isoenzyme hCA IX; isoenzyme hCA VA; isoenzyme hCA VB; isoenzyme hCA VI; isoenzyme hCA VII; isoenzyme hCA XII; isoenzyme hCA XIV) [Homo sapiens]; 2-N,N-dimethylamino-1,3,4-thiadiazole-5-methanesulfonamide (isoenzyme mCA XIII) [Mus musculus]
Ki: 0.00000061 mM for 2-N,N-dimethylamino-1,3,4-thiadiazole-5-methanesulfonamide (isoenzyme hCA VII) [Homo sapiens]; 0.0000077 mM for 2-N,N-dimethylamino-1,3,4-thiadiazole-5-methanesulfonamide (isoenzyme hCA XII) [Homo sapiens]; 0.0000171 mM for 2-N,N-dimethylamino-1,3,4-thiadiazole-5-methanesulfonamide (isoenzyme hCA II) [Homo sapiens]; 0.00002 mM for 2-N,N-dimethylamino-1,3,4-thiadiazole-5-methanesulfonamide (isoenzyme mCA XIII) [Mus musculus]; 0.0000235 mM for 2-N,N-dimethylamino-1,3,4-thiadiazole-5-methanesulfonamide (isoenzyme hCA IV) [Homo sapiens]; 0.000039 mM for 2-N,N-dimethylamino-1,3,4-thiadiazole-5-methanesulfonamide (isoenzyme hCA IX) [Homo sapiens]; 0.000121 mM for 2-N,N-dimethylamino-1,3,4-thiadiazole-5-methanesulfonamide (isoenzyme hCA I) [Homo sapiens]; 0.000438 mM for 2-N,N-dimethylamino-1,3,4-thiadiazole-5-methanesulfonamide (isoenzyme hCA VA) [Homo sapiens]; 0.001422 mM for 2-N,N-dimethylamino-1,3,4-thiadiazole-5-methanesulfonamide (isoenzyme hCA VB) [Homo sapiens]; 0.00215 mM for 2-N,N-dimethylamino-1,3,4-thiadiazole-5-methanesulfonamide (isoenzyme hCA VI) [Homo sapiens]; 0.0029 mM for 2-N,N-dimethylamino-1,3,4-thiadiazole-5-methanesulfonamide (isoenzyme hCA XIV) [Homo sapiens]; 0.36 mM for 2-N,N-dimethylamino-1,3,4-thiadiazole-5-methanesulfonamide (isoenzyme hCA III) [Homo sapiens]
Crystal structure: crystal structure of the hCA II/2-N,N-dimethylamino-1,3,4-thiadiazole-5-methanesulfonamide adduct [Homo sapiens]
Names used: hCA I [Homo sapiens]; HCA II [Homo sapiens]; hCA III [Homo sapiens]; hCA IV [Homo sapiens]; hCA IX [Homo sapiens]; hCA VA [Homo sapiens]; hCA VB [Homo sapiens]; hCA VI [Homo sapiens]; hCA VII [Homo sapiens]; hCA XII [Homo sapiens]; hCA XIV [Homo sapiens]; mCA XIII [Mus musculus]

Marino, S.; Hayakawa, K.; Hatada, K.; Benfatto, M.; Rizzello, A.; Maffia, M.; Bubacco, L. Structural features that govern enzymatic activity in carbonic anhydrase from a low-temperature adapted fish, Chionodraco hamatus (2007), Biophys. J., 93, 2781-2790.
Organisms: Chionodraco hamatus, Homo sapiens
Protein: ca1 (P83299) [Chionodraco hamatus]; CA2 (P00918) [Homo sapiens]
Metals and ions: Zinc (zinc metalloenzymes) [Chionodraco hamatus]
Localisation: cytoplasm [Chionodraco hamatus]
Source tissue: erythrocyte [Homo sapiens]; gill [Chionodraco hamatus]
Crystal structure: X-ray absorption near edge spectroscopy (XANES)/MXAN analysis of the reaction center [Chionodraco hamatus]; X-ray absorption nearedge spectroscopy (XANES)/MXAN analysis of the reaction center [Homo sapiens]
Names used: CA-I [Chionodraco hamatus]; carbonate dehydratase I [Chionodraco hamatus]; carbonic anhydrase I [Chionodraco hamatus]; hCAII [Homo sapiens]; Ice-CA [Chionodraco hamatus]

Roy, L.A.; Davis, D.A.; Saoud, I.P.; Henry, R.P. Branchial carbonic anhydrase activity and ninhydrin positive substances in the Pacific white shrimp, Litopenaeus vannamei, acclimated to low and high salinities (2007), Comp. Biochem. Physiol. A, 147, 404-411.
Organisms: Penaeus vannamei
Source tissue: gill (carbonic anhydrase activity is low and uniform across gills in shrimp acclimated to osmolarity of 30 ppt, but carbonic anhydrase activity increases in all gils after exposure to both low and high salinities. Anterior gills have the largest increases in carbonic anhydrase activity, and levels of increase are approximately the same for low and high salinity exposure. Induction of branchial carbonic anhydrase appears to be functionally important in both hyper- and hypo-osmotic regulations of hemolymph osmotic concentrations)

Hilvo, M.; Supuran, C.T.; Parkkila, S. Characterization and inhibition of the recently discovered carbonic anhydrase isoforms CA XIII, XIV and XV (2007), Curr. Top. Med. Chem., 7, 893-899.
Organisms: Homo sapiens, Mus musculus, no activity in Homo sapiens
Protein: CA14 (Q9ULX7) [Homo sapiens]; Ca13 (Q9D6N1) [Mus musculus]; carbonic anhydrase XV is not expressed in humans, non-processed pseudogene [no activity in Homo sapiens]
Inhibitors (-): 4-aminoethyl-benzenesulfonamide (carbonic anhydrase XIII) [Mus musculus]; acetazolamide (carbonic anhydrase XIII) [Mus musculus]; azide (carbonic anhydrase XIII) [Mus musculus]; bisulfate (weak, carbonic anhydrase XIII) [Mus musculus]; Br- (weak, carbonic anhydrase XIII) [Mus musculus]; Carbonate (carbonic anhydrase XIII) [Mus musculus]; Cyanate (carbonic anhydrase XIII) [Mus musculus]; cyanide (carbonic anhydrase XIII) [Mus musculus]; dichlorophenamide (carbonic anhydrase XIII) [Mus musculus]; dorzolamide (carbonic anhydrase XIII) [Mus musculus]; F- (carbonic anhydrase XIII) [Mus musculus]; homosulfanilamide (carbonic anhydrase XIII) [Mus musculus]; hydrogen sulfide (carbonic anhydrase XIII) [Mus musculus]; I- (carbonic anhydrase XIII) [Mus musculus]; methazolamide (carbonic anhydrase XIII) [Mus musculus]; overview [Homo sapiens, Mus musculus]; nitrate (weak, carbonic anhydrase XIII) [Mus musculus]; nitrite (weak, carbonic anhydrase XIII) [Mus musculus]; orthanilamide (carbonic anhydrase XIII) [Mus musculus]; phenylarsonic acid (carbonic anhydrase XIII) [Mus musculus]; phenylboronic acid (carbonic anhydrase XIII) [Mus musculus]; sulfamic acid (weak, carbonic anhydrase XIII) [Mus musculus]; thiocyanate (carbonic anhydrase XIII) [Mus musculus]; valdecoxib (carbonic anhydrase XIII) [Mus musculus]
Ki: 0.000425 mM for valdecoxib (carbonic anhydrase XIII) [Mus musculus]
Localisation: axon (carbonic anhydrase XIV) [Mus musculus, Homo sapiens]; cytosol (carbonic anhydrase XIII) [Homo sapiens, Mus musculus]; extracellular (carbonic anhydrase XIV) [Mus musculus, Homo sapiens]
Source tissue: brain (carbonic anhydrase XIII) [Mus musculus]; brain (carbonic anhydrase XIV) [Mus musculus, Homo sapiens]; brain (neuronal membrane, carbonic anhydrase XIV) [Mus musculus, Homo sapiens]; cerebellum (carbonic anhydrase XIII) [Mus musculus]; colon (carbonic anhydrase XIII) [Mus musculus]; colorectal mucosa (neoplastic, carbonic anhydrase XIII) [Homo sapiens]; enterocyte (in every segment of the gut, carbonic anhydrase XIII) [Homo sapiens]; epithelial cell (of the duct, carbonic anhydrase XIII) [Homo sapiens]; gastric mucosa (low expression, carbonic anhydrase XIII) [Homo sapiens]; gastrointestinal tract (CA XIII is found mainly in surface epithelial cells of the body and antrum segments. carbonic anhydrase XIII) [Homo sapiens]; glial cell (carbonic anhydrase XIV) [Mus musculus]; gut (enterocytes, carbonic anhydrase XIII) [Homo sapiens]; heart (carbonic anhydrase XIV) [Mus musculus, Homo sapiens]; hepatocyte (carbonic anhydrase XIV) [Mus musculus]; ileum (carbonic anhydrase XIII) [Homo sapiens]; jejunum (carbonic anhydrase XIII) [Homo sapiens]; kidney (carbonic anhydrase XIV) [Homo sapiens]; kidney (expressed in cortical and medullary ducts, carbonic anhydrase XIII) [Mus musculus]; kidney (in both renal cortex and medulla the strongest expression is confined to the collecting ducts and weak expression can be found in the glomerulus, carbonic anhydrase XIII) [Homo sapiens]; kidney (renal cortex has higher expression than renal medulla) [Mus musculus]; kidney (strongest expression of CA XIV is detected in the cortex region, where it is restricted to the proximal tubules of S1 and S2 segments, carbonic anhydrase XIV) [Mus musculus]; liver (carbonic anhydrase XIV) [Mus musculus, Homo sapiens]; lung (carbonic anhydrase XIV) [Mus musculus, Homo sapiens]; no expression in testis [Mus musculus]; oligodendrocyte (carbonic anhydrase XIII) [Mus musculus]; retina (CA XIV is highly expressed on both the basal and apical surfaces of the pigmented epithelial cells of the retina, carbonic anhydrase XIV) [Mus musculus]; semen (carbonic anhydrase XIII) [Homo sapiens]; serous acinar cell (carbonic anhydrase XIII) [Homo sapiens]; skeletal muscle (carbonic anhydrase XIV) [Mus musculus, Homo sapiens]; submandibular gland (carbonic anhydrase XIII) [Homo sapiens]; telencephalon (carbonic anhydrase XIII) [Mus musculus]; uterine cervix (carbonic anhydrase XIII) [Homo sapiens]; uterine endometrium (carbonic anhydrase XIII) [Homo sapiens]
Post-translational modification: glycoprotein (N-glycosylated) [Mus musculus]
Crystal structure: structure of the extracellular domain of murine CA XIV solved at 2.8 A resolution, and the enzyme-acetazolamide complex at 2.9 A resolution [Mus musculus]
Cloning: expression in Escherichia coli [Mus musculus]
Names used: CA XIII [Homo sapiens, Mus musculus]; CA XIV [Mus musculus, Homo sapiens]; Ca XV [Mus musculus]; carbonic anhydrase XIII [Homo sapiens, Mus musculus]; carbonic anhydrase XIV [Mus musculus, Homo sapiens]; carbonic anhydrase XV [Mus musculus]

Demir, Y.; Nadaroglu, H.; Demir, N. Purification and some properties of carbonic anhydrase from Elephas trogontherii (Steppe elephant) bone (2007), Indian J. Biochem. Biophys., 44, 252-256.
Organisms: Elephas trogontherii
Substrates and products: 4-nitrophenyl acetate + H2O -> 4-nitrophenol + acetate
Inhibitors (-): acetazolamide (cytosolic isoenzyme; inner peripheral isoenzyme; integral isoenzyme; outer peripheral isoenzyme); KSCN (cytosolic isoenzyme; inner peripheral isoenzyme; integral isoenzyme; outer peripheral isoenzyme); NaN3 (cytosolic isoenzyme; inner peripheral isoenzyme; integral isoenzyme; outer peripheral isoenzyme); sulfanilamide (integral isoenzyme; outer peripheral isoenzyme); sulphanilamide (cytosolic isoenzyme; inner peripheral isoenzyme)
KM: 3.86 mM for p-nitrophenyl acetate (integral isoenzyme); 4.525 mM for p-nitrophenyl acetate (inner peripheral isoenzyme); 4.83 mM for p-nitrophenyl acetate (outer peripheral isoenzyme); 6.8 mM for p-nitrophenyl acetate (cytosolic isoenzyme)
Localisation: cytosol
Source tissue: bone (cytosolic peripheral isoenzyme); bone (inner peripheral isoenzyme); bone (integral peripheral isoenzyme); bone (outer peripheral isoenzyme)
Molecular weight: 35000 Da (inner peripheral isoenzyme, gel filtration); 36000 Da (cytosolic isoenzyme, gel filtration); 37000 Da (outer peripheral isoenzyme, gel filtration); 39000 Da (integral isoenzyme, gel filtration)
pH optimum: 7.5 (integral isoenzyme); 7.5-10 (cytosolic isoenzyme); 7.5-10 (inner peripheral isoenzyme); 7.5-11 (outer peripheral isoenzyme)
Temperature optimum: 10-20 °C (outer peripheral isoenzyme); 30 °C (cytosolic isoenzyme); 30 °C (inner peripheral isoenzyme); 60 °C (integral isoenzyme)
Purification: cytosolic isoenzyme; inner peripheral isoenzyme; integral isoenzyme; outer peripheral isoenzyme

Beydemir, S.; Bulbul, M.; Hisar, O.; Soyut, H.; Yanik, T. Carbonic anhydrase: affinity purification and kinetic properties from rainbow trout lens (2006), Int. J. Appl. Chem., 2, 45-55.
Organisms: Oncorhynchus mykiss
Substrates and products: 4-nitrophenyl acetate + H2O -> 4-nitrophenol + acetate
Inhibitors (-): sulfanilamide (noncompetitive)
Ki: 0.00000757 mM for sulfanilamide
KM: 5.1 mM for 4-nitrophenyl acetate
Specific activity: 16.7 µmol/min/mg
Source tissue: lens
Subunits: monomer (1 * 27500, SDS-PAGE)
Molecular weight: 27000 Da (gel filtration); 27500 Da (1 * 27500, SDS-PAGE)
pH optimum: 9.5 (0.025 M boric acid buffer)
Temperature optimum: 23 °C
Temperature range: 15-30 °C (15°C: about 35% of maximal activity, 30°C: about 80% of maximal activity)
pH stability: 7.2 (maximal stability in 0.025 M Tris-SO4 buffer)

Heinhorst, S.; Williams, E.B.; Cai, F.; Murin, C.D.; Shively, J.M.; Cannon, G.C. Characterization of the carboxysomal carbonic anhydrase CsoSCA from Halothiobacillus neapolitanus (2006), J. Bacteriol., 188, 8087-8094.
Organisms: Halothiobacillus neapolitanus
Substrates and products: CO2 + H2O <=> H2CO3; rCsoSCA exhibits no detectable esterase activity when assayed spectrophotometrically with 4-nitrophenylacetate as a substrate
Metals and ions: Zn2+ (addition of 1 mM ZnCl2 to the metal-depleted enzyme restores the ctivity to nearly the level observed for nondialyzed samples, while neither CoCl2 nor MgCl2 is able to reverse the inactivation of the enzyme. Zn2+ contents of 0.9 mol of Zn2+ per mol of monomer)
Inhibitors (-): 2-mercaptoethanol; azide; dithiothreitol
IC50: 0.26 mM for dithiothreitol; 3.4 mM for 2-mercaptoethanol; 4.1 mM for azide
KM: 3.2 mM for CO2 (rCsoSCA); 9.3 mM for HCO3- (rCsoSCA)
kcat: 46000 s-1 for HCO3- (pH 7.0, rCsoSCA); 89000 s-1 for CO2 (rCsoSCA)
Localisation: carboxysome
pH range: 6-7.5 (kcat for dehydration increases over the pH range of 6.0 to 7.5); 6.5-8.5 (CO2 hydration increases over a pH range from 6.5 to 8.5)
Cloning: expression in Escherichia coli
Purification: recombinant
Names used: CsoSCA

Hollowell, H.N.; Younvanich, S.S.; McNevin, S.L.; Britt, B.M. Thermodynamic analysis of the low- to physiological-temperature nondenaturational conformational change of bovine carbonic anhydrase (2007), J. Biochem. Mol. Biol., 40, 205-211.
Organisms: Bos taurus
Source tissue: erythrocyte
Thermal stability: 30 °C (the enzyme possesses two stable folded conformers with the conformational transition occurring at about 30°C. The methodology yields a stability curve for the complete unfolding of the enzyme below this temperature but only the partial unfolding, to the molten globule state, above it. The transition state thermodynamics for the low-term to physiological-temperature conformational change are calculated from slow-scan-rate differential scanning calorimetry measurements where it is found that the free energy barrier for the conversion is 90 kJ/mole and the transition state possesses a substantial unfolding quality)

Sawaya, M.R.; Cannon, G.C.; Heinhorst, S.; Tanaka, S.; Williams, E.B.; Yeates, T.O.; Kerfeld, C.A. The structure of beta-carbonic anhydrase from the carboxysomal shell reveals a distinct subclass with one active site for the price of two (2006), J. Biol. Chem., 281, 7546-7555.
Organisms: Halothiobacillus neapolitanus
Natural substrates and products: H2CO3 -> CO2 + H2O (CsoSCA converts HCO3- to CO2 for use in carbon fixation by ribulose-bisphosphate carboxylase/oxygenase)
Localisation: carboxysome (CsoSCA exists within the carboxysome shell either as a homodimer or as extended filaments)
Crystal structure: hanging drop vapor diffusion method. 2.2 A crystal structure of CsoSCA
Names used: beta-carbonic anhydrase; CsoSCA

Becker, H.M.; Deitmer, J.W. Carbonic anhydrase II increases the activity of the human electrogenic Na+/HCO3- cotransporter (2007), J. Biol. Chem., 282, 13508-13521.
Organisms: Homo sapiens
Protein: CA2 (P00918)
Natural substrates and products: carbonic anhydrase II increases the activity of the human electrogenic Na+/HCO3- cotransporter
Names used: CAII; carbonic anhydrase II

Esbaugh, A.J.; Tufts, B.L. Tribute to R. G. Boutilier: evidence of a high activity carbonic anhydrase isozyme in the red blood cells of an ancient vertebrate, the sea lamprey Petromyzon marinus (2006), J. Exp. Biol., 209, 1169-1178.
Organisms: Petromyzon marinus
Natural substrates and products: rn the erythrocyte, carbonic anhydrase is necessary to facilitate the transport of carbon dioxide out of the body
Inhibitors (-): acetazolamide
Localisation: cytoplasm
Source tissue: brain; erythrocyte (high exprerssion); gill (high expression); kidney; heart, liver and muscle have negligible levels of cytoplasmic carbonic anhydrase activity

Serrano, L.; Halanych, K.M.; Henry, R.P. Salinity-stimulated changes in expression and activity of two carbonic anhydrase isoforms in the blue crab Callinectes sapidus (2007), J. Exp. Biol., 210, 2320-2332.
Organisms: Callinectes sapidus
Protein: A3FFY1, A3FFY2
Localisation: cytoplasm (isoenzyme CasCAc); membrane (isoenzyme CasCAg)
Source tissue: gill (expression of the cytoplasmic isoform in the posterior gill (CasCAc) undergoes a significantly greater degree of up-regulation after exposure to low salinity (15ยทp.p.t.) as compared to high salinity. CasCAc has the largest scope of induction (100fold) reported for any transportrelated protein in the gill); gill (the membrane associated isoform CasCAg is present in much higher levels of mRNA expression in both anterior and posterior gills in crabs acclimated to high salinity (35ยทp.p.t.) compared to crabs acclimated to low salinity)
Names used: CasCAc; CasCAg

Nishimori, I.; Minakuchi, T.; Onishi, S.; Vullo, D.; Scozzafava, A.; Supuran, C.T. Carbonic anhydrase inhibitors. DNA cloning, characterization, and inhibition studies of the human secretory isoform VI, a new target for sulfonamide and sulfamate inhibitors (2007), J. Med. Chem., 50, 381-388.
Organisms: Homo sapiens
Protein: CA6 (P23280)
Substrates and products: CO2 + H2O -> H2CO3
Inhibitors (-): 2-aminobenzenesulfonamide; 2-hydrazinobenzenesulfonamide; 4-(2-aminoethyl)benzenesulfonamide; 4-(2-hydroxyethyl)benzenesulfonamide; 4-(aminomethyl)benzenesulfonamide; 4-(aminosulfonyl)benzoic acid; 4-(hydroxymethyl)benzenesulfonamide; 4-amino-3-bromobenzenesulfonamide; 4-amino-3-chlorobenzenesulfonamide; 4-amino-3-fluorobenzenesulfonamide; 4-amino-3-iodobenzenesulfonamide; 4-amino-6-(trifluoromethyl)benzene-1,3-disulfonamide; 4-amino-6-chlorobenzene-1,3-disulfonamide; 4-amino-N-[4-(aminosulfonyl)benzyl]benzenesulfonamide; 4-amino-N-{2-[4-(aminosulfonyl)phenyl]ethyl}benzenesulfonamide; 4-Aminobenzenesulfonamide; 4-hydrazinobenzenesulfonamide; 4-methylbenzenesulfonamide; 4-[(2-aminopyrimidin-4-yl)amino]benzenesulfonamide; 5-(2-chlorophenyl)-1,3,4-thiadiazole-2-sulfonamide; 5-amino-1,3,4-thiadiazole-2-sulfonamide; 5-imino-4-methyl-4,5-dihydro-1,3,4-thiadiazole-2-sulfonamide; 5-{[(4-aminophenyl)sulfonyl]amino}-1,3,4-thiadiazole-2-sulfonamide; 6-hydroxy-1,3-benzothiazole-2-sulfonamide; acetazolamide; benzolamide; brinzolamide; dichlorophenamide; dorzolamide; ethoxzolamide; indisulam; methazolamide; sulpiride; topiramate
Ki: 0.0000008 mM for sulpiride (20°C, pH 7.5, full-length recombinant hCA VI); 0.0000009 mM for brinzolamide (20°C, pH 7.5, full-length recombinant hCA VI); 0.00001 mM for methazolamide (20°C, pH 7.5, full-length recombinant hCA VI); 0.00001 mM for dorzolamide (20°C, pH 7.5, full-length recombinant hCA VI); 0.000011 mM for acetazolamide (20°C, pH 7.5, full-length recombinant hCA VI); 0.000024 mM for 4-amino-N-[2-[4-(aminosulfonyl)phenyl]ethyl]benzenesulfonamide (20°C, pH 7.5, full-length recombinant hCA VI); 0.000043 mM for ethoxzolamide (20°C, pH 7.5, full-length recombinant hCA VI); 0.000045 mM for topiramate (20°C, pH 7.5, full-length recombinant hCA VI); 0.000047 mM for indisulam (20°C, pH 7.5, full-length recombinant hCA VI); 0.000055 mM for 4-amino-N-[4-(aminosulfonyl)benzyl]benzenesulfonamide (20°C, pH 7.5, full-length recombinant hCA VI); 0.000073 mM for 5-[[(4-aminophenyl)sulfonyl]amino]-1,3,4-thiadiazole-2-sulfonamide (20°C, pH 7.5, full-length recombinant hCA VI); 0.000079 mM for dichlorophenamide (20°C, pH 7.5, full-length recombinant hCA VI); 0.000086 mM for 4-[(2-aminopyrimidin-4-yl)amino]benzenesulfonamide (20°C, pH 7.5, full-length recombinant hCA VI); 0.000093 mM for benzolamide (20°C, pH 7.5, full-length recombinant hCA VI); 0.000096 mM for 4-amino-3-fluorobenzenesulfonamide (20°C, pH 7.5, full-length recombinant hCA VI); 0.000103 mM for 6-hydroxy-1,3-benzothiazole-2-sulfonamide (20°C, pH 7.5, full-length recombinant hCA VI); 0.000114 mM for 5-(2-chlorophenyl)-1,3,4-thiadiazole-2-sulfonamide (20°C, pH 7.5, full-length recombinant hCA VI); 0.000608 mM for 4-amino-6-chlorobenzene-1,3-disulfonamide (20°C, pH 7.5, full-length recombinant hCA VI); 0.00074 mM for 5-imino-4-methyl-4,5-dihydro-1,3,4-thiadiazole-2-sulfonamide (20°C, pH 7.5, full-length recombinant hCA VI); 0.000772 mM for 2-aminobenzenesulfonamide (20°C, pH 7.5, full-length recombinant hCA VI); 0.000798 mM for 5-amino-1,3,4-thiadiazole-2-sulfonamide (20°C, pH 7.5, full-length recombinant hCA VI); 0.000813 mM for 4-(2-aminoethyl)benzenesulfonamide (20°C, pH 7.5, full-length recombinant hCA VI); 0.000887 mM for 4-(aminosulfonyl)benzoic acid (20°C, pH 7.5, full-length recombinant hCA VI); 0.000941 mM for 4-Aminobenzenesulfonamide (20°C, pH 7.5, full-length recombinant hCA VI); 0.000955 mM for 4-amino-6-(trifluoromethyl)benzene-1,3-disulfonamide (20°C, pH 7.5, full-length recombinant hCA VI); 0.001024 mM for 4-amino-3-iodobenzenesulfonamide (20°C, pH 7.5, full-length recombinant hCA VI); 0.00109 mM for 2-hydrazinobenzenesulfonamide (20°C, pH 7.5, full-length recombinant hCA VI); 0.001097 mM for 4-amino-3-chlorobenzenesulfonamide (20°C, pH 7.5, full-length recombinant hCA VI); 0.001275 mM for 4-hydrazinobenzenesulfonamide (20°C, pH 7.5, full-length recombinant hCA VI); 0.001582 mM for 4-methylbenzenesulfonamide (20°C, pH 7.5, full-length recombinant hCA VI); 0.00415 mM for 4-(2-hydroxyethyl)benzenesulfonamide (20°C, pH 7.5, full-length recombinant hCA VI); 0.00468 mM for 4-amino-3-bromobenzenesulfonamide (20°C, pH 7.5, full-length recombinant hCA VI); 0.0048 mM for 4-(aminomethyl)benzenesulfonamide (20°C, pH 7.5, full-length recombinant hCA VI); 0.00668 mM for 4-(hydroxymethyl)benzenesulfonamide (20°C, pH 7.5, full-length recombinant hCA VI)
Names used: CA-VI; Carbonate dehydratase VI; carbonic anhydrase VI; hCA VI; Salivary carbonic anhydrase; Secreted carbonic anhydrase

Rahman, M.A.; Oomori, T.; Uehara, T. Carbonic anhydrase in calcified endoskeleton: novel activity in biocalcification in Alcyonarian (2007), Mar. Biotechnol., 10, 31-38.
Organisms: Lobophytum crassum
Natural substrates and products: that carbonic anhydrase domain in alcyonarian is involved in the calcification process

Gao, B.B.; Clermont, A.; Rook, S.; Fonda, S.J.; Srinivasan, V.J.; Wojtkowski, M.; Fujimoto, J.G.; Avery, R.L.; Arrigg, P.G.; Bursell, S.E.; Aiello, L.P.; Feener, E.P. Extracellular carbonic anhydrase mediates hemorrhagic retinal and cerebral vascular permeability through prekallikrein activation (2007), Nat. Med., 13, 181-188.
Organisms: Homo sapiens
Protein: CA1 (P00915)
Natural substrates and products: extracellular carbonic anhydrase mediates hemorrhagic retinal and cerebral vascular permeability through prekallikrein activation
Localisation: extracellular
Source tissue: vitreous chamber (elevated levels of extracellular carbonic anhydrase-I (CA-I) in vitreous from individuals with diabetic retinopathy, suggesting that retinal hemorrhage and erythrocyte lysis contribute to the diabetic vitreous proteome)
Names used: carbonic anhydrase-I

Rudenko, N.N.; Ignatova, L.K.; Ivanov, B.N. Multiple sources of carbonic anhydrase activity in pea thylakoids: soluble and membrane-bound forms (2007), Photosynth. Res., 91, 81-89.
Organisms: Pisum sativum
Localisation: thylakoid

Fabre, N.; Reiter, I.M.; Becuwe-Linka, N.; Genty, B.; Rumeau, D. Characterization and expression analysis of genes encoding alpha and beta carbonic anhydrases in Arabidopsis (2007), Plant Cell Environ., 30, 617-629.
Organisms: Arabidopsis thaliana
Protein: ecotype Columbia-0
Natural substrates and products: other carbonic anhydrase isoforms than the well-characterized betaCA1 may contribute to the CO2 transfer in the cell to the catalytic site of ribulose 1,5-bisphosphate carboxylase/oxygenase; other carbonic anhydrase isoforms than the well-characterized betaCA1 may contribute to the CO2 transfer in the cell to the catalytic site of ribulose 1ยท5-bisphosphate carboxylase/oxygenase
Localisation: chloroplast (betaCA1 and betaCA5 are targeted to the chloroplast); cytosol (betaCA2 and betaCA3 are targeted to the cytosol); mitochondrion (betaCA6 is targeted to the mitochondria); plasma membrane (betaCA4 is targeted to the plasma membrane)
Source tissue: root (functional carbonic anhydrase genes are more strongly expressed in green tissue, but strong expression is also found in roots for alphaCA2); root (functional carbonic anhydrase genes are more strongly expressed in green tissue, but strong expression is also found in roots for betaCA3 and betaCA6); shoot (functional carbonic anhydrase genes are more strongly expressed in green tissue, but strong expression is also found in roots for alphaCA2); shoot (functional carbonic anhydrase genes are more strongly expressed in green tissue, but strong expression is also found in roots for betaCA3, betaCA6)
Names used: alphaCA; betaCA